Reaction: pelargonidin (MNXM1369123) + 3 H(+) (MNXM1) + 2 NADPH (MNXM738702) = 2 NADP(+) (MNXM5) + (-)-epiafzelechin (MNXM6488)
Mass and charge balanced.

The same reaction in each source database:
- KEGG: (-)-Epiafzelechin + 2 NADP+ <=> Pelargonidin + 2 NADPH + H+
- MetaCyc: (-)-epiafzelechin + 2 NADP+ <= 3 H+ + pelargonidin + 2 NADPH

Names: flavan-3-ol:NADP+ oxidoreductase; anthocyanidin reductase [(2R,3R)-flavan-3-ol-forming]
EC numbers: 1.3.1.77 (anthocyanidin reductase [(2R,3R)-flavan-3-ol-forming])
Source identifiers: KEGG R06541, MetaCyc RXN-9724
MetaNetX MNXR195931
